Glycosphingolipid biosynthesis - globoseries in Arabidopsis thaliana
Subsystem of OptFlux repository model AraGEM, a genome-scale metabolic model of Arabidopsis thaliana. It holds 3 reactions and 4 genes.

- H2O_c + Globoside <-> N-Acetyl-D-galactosamine + Globotriaosylceramide in the cytosol. glycosyl hydrolase family 20 protein (EC 3.2.1.52), encoded by HEXO2 [AT1G05590] or HEXO1 [AT3G55260].
- H2O_c + Globotriaosylceramide <-> alpha-D-Galactose + Lactosylceramide in the cytosol. alpha-galactosidase, putative / melibiase, putative / alpha-D-galactoside galactohydrolase, putative (EC 3.2.1.22), encoded by AT3G56310.
- GDP-L-fucose + Galactosylgloboside <-> GDP + Globo-H in the cytosol. galactoside 2-alpha-L-fucosyltransferase / xyloglucan alpha-(1,2)-fucosyltransferase (FUT1) (FT1) (EC 2.4.1.69), encoded by FT1 [AT2G03220].

Genes: AT3G56310, HEXO2, HEXO1, FT1